# asnU

Organism: Escherichia coli K-12 MG1655
Source: RegulonDB 14.5
Location: 2059851-2059926, forward strand
Promoter sequences: the transcription start is the capital letter

Genes in order:
1. asnU (b1986): tRNA-Asn(GUU)

Transcription units:
- asnU, from promoter asnUp (sigma70), start -6 from asnU, sequence ttggggaatttaaaaatcgggtttgacaaaagatttttcgccgttaagatgtgcctcaacAacgattcctctgtagttcag; ends at a mapped terminator. Strong evidence, PMID 12000793.
